# Dimethylbenzimidazole
KEGG compound C03114
Also called: 5,6-Dimethylbenzimidazole

## Properties
  Formula: C9H10N2
  Exact mass: 146.0844
  Mol weight: 146.19

## Reactions
  Dimethylbenzimidazole <=> Riboflavin (R01734)
  Nicotinate D-ribonucleotide + Dimethylbenzimidazole <=> Nicotinate + N1-(5-Phospho-alpha-D-ribosyl)-5,6-dimethylbenzimidazole + H+ (R04148, EC 2.4.2.21)
  Reduced FMN + Oxygen <=> Dimethylbenzimidazole + D-Erythrose 4-phosphate + H2O (R09083, EC 1.13.11.79)
  5-Methoxy-6-methylbenzimidazole <=> Dimethylbenzimidazole (R12856)

## Pathways
  Riboflavin metabolism (map00740)
  Porphyrin metabolism (map00860)
  Metabolic pathways (map01100)
  Biosynthesis of cofactors (map01240)

## Modules
  Cobalamin biosynthesis, cobyrinate a,c-diamide => cobalamin (M00122)

## Cross-references
  CAS: 582-60-5
  PubChem: 6009
  ChEBI: 15890
  PDB-CCD: DMD[PDBj]
  NIKKAJI: J69.209C
